# Ddx1 (DEAD-box helicase 1)

Organism: Rattus norvegicus
Source: PhosphoSitePlus regulatory sites

Modified sites with a known effect (1):
- S295 phosphorylation: KALIVEPsRELAEQT | domain DEAD | function: molecular association, regulation | other binding: RNA (induced) | note: insulin translation inhibited | PMID 30295850

Protein type: EC 3.6.4.13; Helicase; RNA-binding
UniProt: Q641Y8
